TIMM44 (Homo sapiens): relations recorded in Comparative Toxicogenomics Database
Gene-to-gene relations here were derived automatically, often by joining two papers through a shared chemical. They need not mean that one gene acts on the other.

TIMM44 has its expression controlled by FGF2 [PMID 37664457]; NOG [PMID 27188386].
TIMM44 is affected by Aflatoxin B2 alpha [PMID 30157460]; Arsenic [PMID 25304211]; Bisphenol B [PMID 34186270]; FR900359 [PMID 37730182]; Lactic Acid [PMID 30851411]; N(alpha)-methyl-L-tryptophan [PMID 31054353]; acrolein [PMID 32699268]; acrylamide [PMID 32763439]; all-trans-retinoic acid [PMID 33167477]; alpha-pinene [PMID 32699268]; aristolochic acid A [PMID 33212167]; benzo[a]pyrene [PMID 27901495]; bisphenol A [PMID 21786754, 25181051, 30903817]; bisphenol F [PMID 34186270]; butan-1-ol [PMID 29432896]; cisplatin [PMID 27392435]; cyclosporin A [PMID 20106945]; dorsomorphin [PMID 27188386]; doxorubicin [PMID 29803840]; entinostat [PMID 26272509, 27188386]; ethanol [PMID 29432896]; ivermectin [PMID 32959892]; leflunomide [PMID 28988120, 29427785]; ozone [PMID 32699268]; paracetamol [PMID 25704631].
TIMM44 is affected by perfluorononanoic acid [PMID 32588087]; ribonucleotide; silicon dioxide [PMID 25895662]; sunitinib [PMID 31533062]; thapsigargin [PMID 19442820, 22378314]; tunicamycin [PMID 22378314, 29453283]; valproic acid [PMID 25979313, 29154799]; volatile organic compound [PMID 32699268].